# C1QTNF5
Type: protein
Organism: Homo sapiens
Identifier: Q9BXJ0
Protein name: Complement C1q tumor necrosis factor-related protein 5

Curated causal relations that act on it:
HNF4A (Hepatocyte nuclear factor 4-alpha) increases the expression of C1QTNF5 by transcriptional regulation (indirect).
  Evidence (PMID 20621834; Homo sapiens, liver cell line): Here we demonstrate the mechanism by which the CTRP5 gene is transcriptionally activated in the liver. CTRP5 is activated by HNF4alpha via the region -206/-167 of the human CTRP5 promoter.